# 5-Methyl-1-naphthoate
KEGG compound C20803

Properties:
- Formula: C12H10O2
- Exact mass: 186.0681
- Mol weight: 186.21

Reactions:
- 5-Methyl-1-naphthoate + NADPH + H+ + Oxygen <=> 3-Hydroxy-5-methyl-1-naphthoate + NADP+ + H2O (R10725, EC 1.14.13.189)
- Acetyl-CoA + 5 Malonyl-CoA + 3 NADPH + 3 H+ <=> 5-Methyl-1-naphthoate + 6 CoA + 5 CO2 + 4 H2O + 3 NADP+ (R11124, EC 2.3.1.236)

Classification:
- Lipids > PK  Polyketides > PK13 Aromatic polyketides > PK1302 Naphthalenes and naphthoquinones

Cross-references:
- PubChem: 254741270
- PDB-CCD: 5NE[PDBj]
